Organism: Rhodospirillum rubrum (strain ATCC 11170 / ATH 1.1.1 / DSM 467 / LMG 4362 / NCIMB 8255 / S1)

Sub-pathway: D-glyceraldehyde 3-phosphate and glycerone phosphate from D-glucose
Step 2 of 4: Glucose-6-phosphate isomerase, gene pgi (Rru_A2947), UniProt Q2RQ51, EC 5.3.1.9
  alpha-D-glucose 6-phosphate = beta-D-fructose 6-phosphate [RHEA:11816]
  Location: Cytoplasm
  Evidence for the pathway: by sequence model
Step 3 of 4: Pyrophosphate--fructose 6-phosphate 1-phosphotransferase, gene pfp (Rru_A3407), UniProt Q2RNU4, EC 2.7.1.90
  beta-D-fructose 6-phosphate + diphosphate = beta-D-fructose 1,6-bisphosphate + phosphate + H(+) [RHEA:13613] PMID:6446207
  Cofactors: Mg(2+)
  Regulation: Non-allosteric.
  Location: Cytoplasm
  Function: Catalyzes the phosphorylation of D-fructose 6-phosphate, the first committing step of glycolysis. Uses inorganic phosphate (PPi) as phosphoryl donor instead of ATP like common ATP-dependent phosphofructokinases (ATP-PFKs), which renders the reaction reversible, and can thus function both in glycolysis and gluconeogenesis. Consistently, PPi-PFK can replace the enzymes of both the forward (ATP-PFK) and reverse (fructose-bisphosphatase (FBPase)) reactions.
  Evidence for the pathway: by sequence model

Sub-pathway: pyruvate from D-glyceraldehyde 3-phosphate
Step 4 of 5: Enolase, gene eno (Rru_A1885), UniProt Q2RT60, EC 4.2.1.11
  (2R)-2-phosphoglycerate = phosphoenolpyruvate + H2O [RHEA:10164]
  Cofactors: Mg(2+)
  Location: Cytoplasm. Secreted. Cell surface
  Function: Catalyzes the reversible conversion of 2-phosphoglycerate (2-PG) into phosphoenolpyruvate (PEP). It is essential for the degradation of carbohydrates via glycolysis.
  Evidence for the pathway: by sequence model

Pathway: glycolysis (carbohydrate degradation) in Rhodospirillum rubrum (strain ATCC 11170 / ATH 1.1.1 / DSM 467 / LMG 4362 / NCIMB 8255 / S1).
